# trans-3-Chloro-2-propene-1-ol
KEGG compound C06611
Also called: trans-3-Chloroallyl alcohol

## Properties
- Formula: C3H5ClO
- Exact mass: 92.0029
- Mol weight: 92.52

## Reactions
- trans-3-Chloro-2-propene-1-ol + NAD+ <=> trans-3-Chloroallyl aldehyde + NADH + H+ (R05233, EC 1.1.1.1)
- trans-1,3-Dichloropropene + H2O <=> trans-3-Chloro-2-propene-1-ol + Hydrochloric acid (R05367, EC 3.8.1.5)

## Pathways
- Chloroalkane and chloroalkene degradation (map00625)
- Metabolic pathways (map01100)
- Microbial metabolism in diverse environments (map01120)

## Cross-references
- CAS: 4643-06-5
- PubChem: 8837
- NIKKAJI: J353.538J
